Regulator: BMP5 (bone morphogenetic protein 5)
Species: Homo sapiens
Database: CollecTRI2
Regulator class: other regulator or complex
Content: signed links from curated resources and from text mining of abstracts (ExTRI2); counts in brackets are statements of an increase or a decrease

Activated targets (3):
- BMP2 (bone morphogenetic protein 2): GOA; PMID 15516325
- RUNX2 (RUNX family transcription factor 2): GOA; PMID 15516325
- SPP1 (secreted phosphoprotein 1): GOA; PMID 15516325
